Organism: Azoarcus olearius

Sub-pathway: 7,8-dihydroneopterin triphosphate from GTP
Step 1 of 1: GTP cyclohydrolase FolE2, gene folE2 (azo1197), UniProt A1K4Q9, EC 3.5.4.16
  GTP + H2O = 7,8-dihydroneopterin 3'-triphosphate + formate + H(+) [RHEA:17473]
  Function: Converts GTP to 7,8-dihydroneopterin triphosphate.
  Evidence for the pathway: by sequence model

Pathway: 7,8-dihydroneopterin triphosphate biosynthesis (cofactor biosynthesis) in Azoarcus olearius.
